Relations of Homo sapiens SH3GLB1 in PhosphoSitePlus, through Pathway Commons

SH3GLB1 has its phosphorylation controlled by SRC [PMID 18180459, 18474606, 20007894, 20736484, 21253578, 22461510 and 2 more].